lipopolysaccharide core in salmonella (cpd29716) in ModelSEED biochemistry

Formed in:
- 2 ATP + 2 UDP-glucose + UDP-N-acetylglucosamine + 2 UDP-galactose + kdo2-lipid a + 3 ADP-L-glycero-D-manno-heptose + undecaprenyl phosphate-4-amino-4-deoxy-L-arabinose + 0.04 Phosphatidylethanolamine (S. typhimurium) <=> 5 ADP + 5 UDP + 9 H+ + di-trans,poly-cis-Undecaprenyl phosphate + 0.04 1,2 diacylglycerol (S. typhimurium) + lipopolysaccharide core in salmonella (rxn30492)
- lipopolysaccharide core in salmonella [inside] <=> lipopolysaccharide core in salmonella [outside] (rxn30493)
Consumed in:
- lipopolysaccharide core in salmonella [inside] + o-antigen Salmonella typhimurium [inside] <=> H+ [inside] + Bactoprenyl diphosphate [outside] + Lipopolysaccharide-O5 (Salmonella) [inside] (rxn30491)